# Putrescine transport system permease protein potH (potH, b0856, UniProt P31135)

Organism: Escherichia coli K-12 MG1655
Location: Cell inner membrane; Multi-pass membrane protein
General function: Involved in transporter activity
Specific function: Required for the activity of the bacterial periplasmic transport system of putrescine

## Metabolites
Adenosine triphosphate; ADP; Hydrogen ion; Phosphate; Putrescine; Water

## Gene Ontology
Component: cell part; membrane
Function: transporter activity
Process: establishment of localization; transport

## References
PMID 9278503, PMID 15919996, PMID 16738553, PMID 8905232, PMID 8416922